Curated chemical-gene interactions, Comparative Toxicogenomics Database (part 9 of 9)
Organism: Rattus norvegicus

- the compound results in increased uterine epithelium development, in Uterus (PMID 27473340)
- the compound results in increased uterine gland development, in Uterus (PMID 27473340)

Compound: bisphenol S (MeSH C543008)
